MNXR164724: reaction in the MetaNetX namespace

Reaction: a holo acp domain within a [polyketide synthase] (MNXM3339) + pronaphthomycin (MNXM819288) = a tetradecaketide-[naphthomycin-PKS] (MNXM744050)
Mass and charge balanced.
EC numbers: 2.3.1.M75

The same reaction in each source database:
- MetaCyc RXN-20304: a tetradecaketide-[naphthomycin-PKS] => pronaphthomycin + a holo acp domain within a [polyketide synthase]
